Estradiol
Bos taurus, Comparative Toxicogenomics Database, MeSH D004958

Estradiol results in increased expression of mRNA:
- BAX, INHBA, PTHLH, TRIB3 (PMID 20876846)
- IL10, TGFB1 (PMID 28966149)
- CYP19A1 (PMID 16641147)
- FGF2 (PMID 15367264)

Estradiol results in increased activity of protein:
- CAT, GSR (PMID 11762696)
- MAP2K1, NOS3 (PMID 15615701)
- NOS2 (PMID 17873880)

Estradiol results in decreased expression of mRNA:
- KLF5, PENK (PMID 20876846)

Estradiol binds to protein:
- ESR1 (PMID 10619402)

Estradiol results in increased phosphorylation of protein:
- ESR1 (PMID 15615701)

Interactions in context:
- [mono-(2-ethylhexyl)phthalate co-treated with Estradiol] results in increased expression of ATP5F1B mRNA (PMID 27989758)
- ATP5PO protein binds to Estradiol (PMID 10096774)
- [Estradiol co-treated with Progesterone] results in increased expression of BAX mRNA (PMID 20876846)
- CARTPT protein results in decreased abundance of Estradiol (PMID 19439726)
- Estradiol inhibits the reaction [ESR2 protein binds to CAV1 protein] (PMID 18296501)
- Estradiol promotes the reaction [CAV1 protein modified form binds to CAV1 protein] (PMID 18296501)
- Estradiol promotes the reaction [ESR1 protein binds to CAV1 protein] (PMID 18296501)
- Estradiol promotes the reaction [ESR1 protein modified form binds to CAV1 protein] (PMID 18296501)
- Estradiol promotes the reaction [SRC protein binds to CAV1 protein] (PMID 18296501)
- Estradiol promotes the reaction [SRC protein modified form binds to CAV1 protein] (PMID 18296501)
- Fulvestrant inhibits the reaction [Estradiol promotes the reaction [CAV1 protein modified form binds to CAV1 protein]] (PMID 18296501)
- Fulvestrant inhibits the reaction [Estradiol promotes the reaction [ESR1 protein binds to CAV1 protein]] (PMID 18296501)
- Fulvestrant inhibits the reaction [Estradiol promotes the reaction [ESR1 protein modified form binds to CAV1 protein]] (PMID 18296501)
- methyl-beta-cyclodextrin inhibits the reaction [Estradiol promotes the reaction [CAV1 protein modified form binds to CAV1 protein]] (PMID 18296501)
- methyl-beta-cyclodextrin inhibits the reaction [Estradiol promotes the reaction [ESR1 protein binds to CAV1 protein]] (PMID 18296501)
- methyl-beta-cyclodextrin inhibits the reaction [Estradiol promotes the reaction [SRC protein modified form binds to CAV1 protein]] (PMID 18296501)
- [mono-(2-ethylhexyl)phthalate co-treated with Estradiol] affects the expression of COX1 mRNA (PMID 27989758)
- [CXCL8 protein co-treated with FSHB protein] results in increased abundance of Estradiol (PMID 22129622)
- [mono-(2-ethylhexyl)phthalate co-treated with Estradiol] results in increased expression of CYC1 mRNA (PMID 27989758)
- Dihydrotestosterone promotes the reaction [[Estradiol co-treated with FSHB protein] results in increased expression of CYP19A1 mRNA] (PMID 16641147)
- [Estradiol co-treated with FSHB protein] results in increased expression of CYP19A1 mRNA (PMID 16641147)
- Estradiol promotes the reaction [Colforsin results in increased expression of CYP19A1 mRNA] (PMID 16641147)
- Fulvestrant inhibits the reaction [Estradiol results in increased expression of CYP19A1 mRNA] (PMID 16641147)
- [mono-(2-ethylhexyl)phthalate co-treated with Estradiol] results in increased expression of DNMT3B mRNA (PMID 27989758)
- ESR1 protein promotes the reaction [Estradiol results in increased activity of MAPK1 protein] (PMID 18296501)
- Estradiol promotes the reaction [ESR1 protein modified form binds to ESR1 protein] (PMID 18296501)
- methyl-beta-cyclodextrin inhibits the reaction [Estradiol promotes the reaction [ESR1 protein modified form binds to ESR1 protein]] (PMID 18296501)
- 2,4,5,2',4',5'-hexachlorobiphenyl inhibits the reaction [FSHB protein results in increased secretion of Estradiol] (PMID 16967098)
- 3,4,3',4'-tetrachlorobiphenyl inhibits the reaction [FSHB protein results in increased secretion of Estradiol] (PMID 16967098)
- 3,4,5,3',4'-pentachlorobiphenyl inhibits the reaction [FSHB protein results in increased secretion of Estradiol] (PMID 16967098)
- [Dihydrotestosterone co-treated with Estradiol co-treated with FSHB protein] results in increased expression of FSHR mRNA (PMID 16641147)
- FSHB affects the abundance of Estradiol (PMID 22281079)
- [FSHB protein co-treated with IGF1 protein] results in increased abundance of Estradiol (PMID 21315524)
- FSHB protein results in increased abundance of Estradiol (PMID 23152920)
- FSHB protein results in increased secretion of Estradiol (PMID 29705296)
- RETN protein promotes the reaction [[FSHB protein co-treated with IGF1 protein] results in increased abundance of Estradiol] (PMID 21315524)
- Valproic Acid inhibits the reaction [FSHB protein results in increased abundance of Estradiol] (PMID 23152920)
- [Dihydrotestosterone co-treated with Estradiol co-treated with Colforsin] results in increased expression of FSHR mRNA (PMID 16641147)
- [Dihydrotestosterone co-treated with Estradiol] results in increased expression of FSHR mRNA (PMID 16641147)
- [Estradiol co-treated with Progesterone] inhibits the reaction [GH1 protein results in increased susceptibility to Methylnitrosourea] (PMID 15528971)
- [Progesterone co-treated with Estradiol] affects the expression of GHR mRNA (PMID 21323755)
- Estradiol inhibits the reaction [Progesterone results in increased expression of HIF1A mRNA] (PMID 17275223)
- [Estradiol co-treated with IGF1 protein] results in increased expression of IHH mRNA (PMID 22811575)
- [Estradiol co-treated with IGF1 protein] results in increased expression of PTCH1 mRNA (PMID 22811575)
- IGF1 protein results in increased abundance of Estradiol (PMID 21239528, 21315524, 23152920)
- RETN protein inhibits the reaction [IGF1 protein results in increased abundance of Estradiol] (PMID 21315524)
- Valproic Acid inhibits the reaction [IGF1 protein results in increased abundance of Estradiol] (PMID 23152920)
- [Estradiol co-treated with Progesterone] results in increased expression of INHBA mRNA (PMID 20876846)
- [Estradiol co-treated with Progesterone] results in decreased expression of KLF5 mRNA (PMID 20876846)
- [LPO protein co-treated with Hydrogen Peroxide] affects the oxidation of Estradiol (PMID 16944280)
- Estradiol results in increased phosphorylation of and results in increased activity of MAPK1 protein (PMID 15615701)
- Fulvestrant inhibits the reaction [Estradiol results in increased phosphorylation of and results in increased activity of MAPK1 protein] (PMID 15615701)
- N-((2-(hydroxyaminocarbonyl)methyl)-4-methylpentanoyl)-3-(2'-naphthyl)alanylalanine, 2-aminoethylamide inhibits the reaction [Estradiol results in increased phosphorylation of and results in increased activity of MAPK1 protein] (PMID 15615701)
- RTKI cpd inhibits the reaction [Estradiol results in increased phosphorylation of and results in increased activity of MAPK1 protein] (PMID 15615701)
- 2-(2-amino-3-methoxyphenyl)-4H-1-benzopyran-4-one inhibits the reaction [Estradiol results in increased phosphorylation of and results in increased activity of MAPK3 protein] (PMID 15615701)
- Estradiol results in increased phosphorylation of and results in increased activity of MAPK3 protein (PMID 15615701)
- Fulvestrant inhibits the reaction [Estradiol results in increased phosphorylation of and results in increased activity of MAPK3 protein] (PMID 15615701)
- N-((2-(hydroxyaminocarbonyl)methyl)-4-methylpentanoyl)-3-(2'-naphthyl)alanylalanine, 2-aminoethylamide inhibits the reaction [Estradiol results in increased phosphorylation of and results in increased activity of MAPK3 protein] (PMID 15615701)
- RTKI cpd inhibits the reaction [Estradiol results in increased phosphorylation of and results in increased activity of MAPK3 protein] (PMID 15615701)
- 27-hydroxycholesterol inhibits the reaction [Estradiol results in increased activity of NOS2 protein] (PMID 17873880)
- Fulvestrant inhibits the reaction [Estradiol results in increased activity of NOS2 protein] (PMID 17873880)
- 2-(2-amino-3-methoxyphenyl)-4H-1-benzopyran-4-one inhibits the reaction [Estradiol results in increased activity of NOS3 protein] (PMID 15615701)
- Fulvestrant inhibits the reaction [Estradiol results in increased activity of NOS3 protein] (PMID 15615701)
- [4-(heptyloxy)phenol results in increased activity of NR5A1 protein] which results in increased abundance of Estradiol (PMID 23481593)
- [Estradiol co-treated with Progesterone] results in increased expression of PTHLH mRNA (PMID 20876846)
- RETN protein results in decreased abundance of Estradiol (PMID 21239528)
- [Estradiol co-treated with Progesterone] results in increased expression of SERPINA14 mRNA (PMID 19494250)
- [mono-(2-ethylhexyl)phthalate co-treated with Estradiol] affects the expression of SOX2 mRNA (PMID 27989758)
- Estradiol promotes the reaction [SRC protein modified form binds to SRC protein] (PMID 18296501)
- TGFB1 protein results in increased abundance of Estradiol (PMID 19307427)
- [Estradiol co-treated with Progesterone] results in increased expression of TRIB3 mRNA (PMID 20876846)
- Estradiol inhibits the reaction [Progesterone results in decreased expression of VEGFA mRNA alternative form] (PMID 17275223)
- Estradiol inhibits the reaction [Progesterone results in increased expression of VEGFA mRNA alternative form] (PMID 17275223)

Effects on cell and tissue processes:
- Estradiol results in decreased blastocyst formation, in Blastocyst (PMID 27384909)
- Fulvestrant inhibits the reaction [Estradiol results in decreased blastocyst formation], in Blastocyst (PMID 27384909)
- Estradiol results in decreased cellular metabolic process, in Granulosa Cells (PMID 36387888)
- Estradiol results in increased glucose catabolic process, in Blastocyst (PMID 27384909)
- Fulvestrant inhibits the reaction [Estradiol results in increased glucose catabolic process], in Blastocyst (PMID 27384909)
- [bisphenol S results in increased positive regulation of estrogen biosynthetic process] which results in increased chemical synthesis of Estradiol, in Granulosa Cells (PMID 29330967)
